MNXR169890: 2-dehydrotetronate isomerase

Reaction: 2-dehydro-L-erythronate = 3-dehydro-L-erythronate
Mass and charge balanced.
Compounds:
- 2-dehydro-L-erythronate (MNXM479112; chebi:136669), C4H5O5, charge -1, SMILES O=C([O-])C(=O)[C@@H](O)CO
- 3-dehydro-L-erythronate (MNXM483980; chebi:136670), C4H5O5, charge -1, SMILES O=C([O-])[C@@H](O)C(=O)CO
EC numbers: 5.3.1.35 (2-dehydrotetronate isomerase)

The same reaction in each source database:
- MetaCyc RXN-18592: 2-dehydro-L-erythronate <=> 3-dehydro-L-erythronate
- Rhea 52564: 2-dehydro-L-erythronate = 3-dehydro-L-erythronate
- ModelSEED rxn47649: (3S)-3,4-dihydroxy-2-oxobutanoate = (2S)-2,4-dihydroxy-3-oxobutanoate
